Pathway: L-histidine degradation into L-glutamate
Organism: Flavobacterium johnsoniae (strain ATCC 17061 / DSM 2064 / JCM 8514 / BCRC 14874 / CCUG 350202 / NBRC 14942 / NCIMB 11054 / UW101) (Cytophaga johnsonae)

Class: Amino-acid degradation

Sub-pathway: N-formimidoyl-L-glutamate from L-histidine
Step 3 of 3: Imidazolonepropionase, gene hutI (Fjoh_4570), UniProt A5FB49, EC 3.5.2.7
  4-imidazolone-5-propanoate + H2O = N-formimidoyl-L-glutamate [RHEA:23660]
  Cofactors: Zn(2+), Fe(3+)
  Location: Cytoplasm
  Function: Catalyzes the hydrolytic cleavage of the carbon-nitrogen bond in imidazolone-5-propanoate to yield N-formimidoyl-L-glutamate. It is the third step in the universal histidine degradation pathway.
  Evidence for the pathway: by sequence model
